Regulon: VanR regulon
Species: Acinetobacter sp. ADP1
Database: RegPrecise 3
Biological process: Vanillate utilization
Effector: Vanillate
Regulator family: GntR/Others
Regulator locus tag: ACIAD0978
Regulog: VanR - Moraxellaceae
Regulator type: Transcription factor
Regulation mode: repressor
Size: 3 genes in 2 operons
Method: comparative genomics reconstruction; positions are relative to the first gene's start codon

Regulated operons:
- vanA-vanB. Sites: TTTGGATCCAAT at -220 (score 5.3); ATTGGATCCAAT at -34 (score 5.5). Genes: vanA (ACIAD0980): Vanillate O-demethylase oxygenase subunit (EC 1.14.13.82); vanB (ACIAD0979): vanillate O-demethylase oxidoreductase (Vanillate degradation ferredoxin-like protein).
- vanK. Sites: TTTGGATCCATT at -180 (score 5.1); AACCGATCCAAT at -134 (score 4). Genes: vanK (ACIAD0982): vanillate transporter (MFS superfamily).
